Relations of Homo sapiens EBAG9 in Comparative Toxicogenomics Database, through Pathway Commons

EBAG9 is affected by (-)-epigallocatechin 3-gallate [PMID 22079256]; 17beta-estradiol [PMID 12576474, 15808510, 17266178, 27026707, 31646340]; 17beta-hydroxy-17-methylestra-4,9,11-trien-3-one [PMID 17010196]; FR900359 [PMID 37730182]; arsenite(3-) [PMID 31646340]; benzo[a]pyrene diol epoxide I [PMID 19150397]; cadmium atom [PMID 31646340, 35301059]; caffeine [PMID 35688186]; copper(II) sulfate [PMID 19549813]; cyclosporin A [PMID 27989131]; daidzein [PMID 17266178]; dicrotophos [PMID 28302478]; diethylstilbestrol [PMID 36621641]; fulvestrant [PMID 31646340]; genistein [PMID 17266178]; hexamethylene diisocyanate [PMID 25445006]; ozone [PMID 35430440]; potassium chromate [PMID 22079256]; sunitinib [PMID 31533062]; trichostatin A [PMID 28542535]; valproic acid [PMID 23179753, 25979313, 27188386, 29154799].